MTAP (methylthioadenosine phosphorylase)
Signalling relations curated in SPIKE. Organism: Homo sapiens.

- Upstream: MYC activates (+) MTAP by transcription regulation. MYC putative target genes [Zeller 2006, PMID 17093053]
- Upstream: MIR21 inhibits (-) MTAP. Luciferase activity assay [Chen 2008, PMID 19013014]
- Upstream: NF-Y activates (+) MTAP by transcription regulation [Testa 2005, PMID 15647281]
- Interacts with: MYLIP (IP) [PMID 12826659, 16189514]